Text mining of the figure suggests these Homo sapiens genes: LDHA, HIF1A, METTL3

Caption: TCM-modulated histone lactylation pathways in disease processes
Paper: Histone Lactylation in Diseases: Regulation by Traditional Chinese Medicine and Therapeutic Implications. Yuyue Qiu, et al. Drug Des Devel Ther. 2025;19(NA). PMC12317698, F5
Pathway figure: Histone Lactylation in Diseases: Regulation by Traditional Chinese Medicine and Therapeutic Implications
